Possible Homo sapiens genes, matched automatically to the figure's text: FAT2, PAN2, GLYR1

Caption: Strategies combining genetic engineering and chemical environments for coupling pathways with growth. Strategies for fitness coupling of naringenin production route (a), glycolic acid production route (b), and glycolic acid production route when glucose and ammonia are used in ALE chemical environment as sole carbon and nitrogen sources (c). In a-c only relevant reactions are shown and cofactors participating in the reactions are omitted. The heterologous pathways are presented in blue and native metabolic reactions in black. Suggested reaction knock outs are marked with red crosses
Paper: Model-guided chemical environment and metabolic network design to couple pathways with cell fitness. Natalia Kakko von Koch, et al. Metab Eng Commun. 2025 Dec;21(NA). PMC12686821, F3
Pathway figure: Strategies combining genetic engineering and chemical environments for coupling pathways with growth
